Biosynthesis of Chaetoglobosin P in Discosia rubi

Organism: Discosia rubi (NCBI taxon 2502037)
Biosynthetic class: other ('Alkaloid')
Locus: MT459796.1, positions 1-37406
Annotation: completeness unknown, quality questionable.

Compounds
- Chaetoglobosin P: SMILES C/C1=C/[C@@H](C)C/C=C/[C@H]2[C@@H]3O[C@]3(C)[C@@H](C)[C@H]3[C@H]([C@@H](C)C4=C[NH]C5=CC=CC=C45)NC(=O)[C@@]23C(=O)/C=C/C(=O)[C@@H]1O; bioactivity: antifungal at 6.3 µg/mL; structure evidence: NMR [doi:10.3389/fmicb.2020.01766]; database ids npatlas:NPA032791

Genes, in cluster order
- g66 (QJY30852.1): putative twinfilin-1
- g67 (QJY30853.1): PKS-NRPS hybrid protein. predicted role: biosynthetic; domain order PKS_KS(Iterative-KS) - PKS_AT - cMT - PKS_KR - PKS_PP - Condensation_LCL - AMP-binding - PP-binding - TD
- g68 (QJY30854.1): Diels-Alderase
- g69 (QJY30855.1): MFS general substrate transporter. predicted role: transport
- g70 (QJY30856.1): FAD-linked oxidoreductase. predicted role: biosynthetic, additional
- g71 (QJY30857.1): cytochrome P450. predicted role: biosynthetic, additional; domains p450
- g72 (QJY30858.1): ent-kaurene oxidase. predicted role: biosynthetic, additional; domains p450
- g73 (QJY30859.1): hypothetical protein
- g74 (QJY30860.1): dehydrogenase. predicted role: biosynthetic, additional
- g75 (QJY30861.1): alpha/beta hydrolase. predicted role: biosynthetic, additional; domains Abhydrolase_6
- g76 (QJY30862.1): methyltransferase. predicted role: biosynthetic, additional
- g77 (QJY30863.1): aminotransferase. domain order Aminotran_4

References: PMID 32849391, doi:10.3389/fmicb.2020.01766